Ligand: neuromedin U-25
Type: peptide

Targets:
NMU1 receptor [NMUR1] (agonist; pKi 9.5; human; PMID 15292653)
NMU1 receptor [NMUR1] (agonist, full agonist; pEC50 8.4-9.4; human; PMID 10894543, 10899166, 15292653, 15331768)
NMU2 receptor [NMUR2] (agonist; pKi 9.6; human; PMID 15292653)
NMU2 receptor [NMUR2] (agonist, full agonist; pEC50 8.4-9.4; human; PMID 10894543, 10899166, 15292653, 15331768)